3-keto palmitic acid (cpd34296) in ModelSEED biochemistry

formula C16H29O3, charge -1, mass 269.403; SMILES CCCCCCCCCCCCCC(=O)CC(=O)[O-]; InChIKey ASICPMTWQSESKX-UHFFFAOYSA-M

Synonyms: 3-ketopalmitate; 3-oxo-hexdecanoate; 3-oxo-palmitate; 3-oxohexadecanoic acid

MetaCyc CPD-16497

Formed in:
- H2O + 3-oxohexadecanoyl-acp <=> H+ + ACP + 3-keto palmitic acid (rxn48024)
Consumed in:
- H+ + 3-keto palmitic acid => CO2 + 2-pentadecanone (rxn41223, EC 4.1.1.56)